N(7)-methylguanine-tRNA biosynthesis in Oryza sativa subsp. indica (Rice)

Class: tRNA modification

Member: tRNA (guanine-N(7)-)-methyltransferase, gene OsI_22311, UniProt A2YB34, EC 2.1.1.33
  guanosine(46) in tRNA + S-adenosyl-L-methionine = N(7)-methylguanosine(46) in tRNA + S-adenosyl-L-homocysteine [RHEA:42708]
  Location: Nucleus
  Function: Catalyzes the formation of N(7)-methylguanine at position 46 (m7G46) in tRNA.
  Evidence for the pathway: by sequence model
